# Lgr3
Organism: Drosophila melanogaster

Ligands in cell-cell communication lists:
Ilp8: listed by FlyPhoneDB, FlyPhoneDB2; INSULIN signaling pathway; high rank; annotation